rhamnulokinase
Rhea reaction RHEA:20117

Enzyme classification: EC 2.7.1.5, rhamnulokinase
Equation: L-rhamnulose + ATP = L-rhamnulose 1-phosphate + ADP + H(+)
Left side:
- L-rhamnulose: CHEBI:17897; formula C6H12O5, charge 0; SMILES C[C@H](O)[C@H](O)[C@@H](O)C(=O)CO
- ATP [ATP(4−)]: CHEBI:30616; formula C10H12N5O13P3, charge -4; SMILES Nc1ncnc2c1ncn2[C@@H]1O[C@H](COP(=O)([O-])OP(=O)([O-])OP(=O)([O-])[O-])[C@@H](O)[C@H]1O
Right side:
- L-rhamnulose 1-phosphate [L-rhamnulose 1-phosphate(2−)]: CHEBI:58313; formula C6H11O8P, charge -2; SMILES C[C@H](O)[C@H](O)[C@@H](O)C(=O)COP(=O)([O-])[O-]
- ADP [ADP(3−)]: CHEBI:456216; formula C10H12N5O10P2, charge -3; SMILES Nc1ncnc2c1ncn2[C@@H]1O[C@H](COP(=O)([O-])OP(=O)([O-])[O-])[C@@H](O)[C@H]1O
- H(+) [hydron]: CHEBI:15378; formula H, charge 1; SMILES [H+]
Reaction SMILES (left to right): C[C@H](O)[C@H](O)[C@@H](O)C(=O)CO.NC1=NC=NC2=C1N=CN2[C@@H]1O[C@H](COP(=O)([O-])OP(=O)([O-])OP(=O)([O-])[O-])[C@@H](O)[C@H]1O>>C[C@H](O)[C@H](O)[C@@H](O)C(=O)COP(=O)([O-])[O-].NC1=NC=NC2=C1N=CN2[C@@H]1O[C@H](COP(=O)([O-])OP(=O)([O-])[O-])[C@@H](O)[C@H]1O.[H+]
Status: approved, chemically balanced.
Gene Ontology function: GO:0008993 rhamnulokinase activity
Cross-references: EcoCyc RHAMNULOKIN-RXN; MetaCyc RHAMNULOKIN-RXN; KEGG R03014

Enzymes curated in Swiss-Prot (65 proteins, 65 organisms):
- Escherichia coli (strain K12): rhaB, L-Rhamnulokinase (P32171; experimental; PMID:14264882, PMID:16674975)
- Escherichia coli (strain UTI89 / UPEC): rhaB, Rhamnulokinase (Q1R415; experimental; PMID:17568582)
- Bacillus subtilis (strain 168): rhaB, Rhamnulokinase (O05262; by sequence model)
- Bacteroides thetaiotaomicron (strain ATCC 29148 / DSM 2079 / JCM 5827 / CCUG 10774 / NCTC 10582 / VPI-5482 / E50): rhaB, Rhamnulokinase (Q8A1A3; by sequence model)
- Enterobacter sp. (strain 638): rhaB, Rhamnulokinase (A4WG92; by sequence model)
- Enterococcus faecalis (strain ATCC 700802 / V583): rhaB, Rhamnulokinase (Q838L3; by sequence model)
- Escherichia coli (strain 55989 / EAEC): rhaB, Rhamnulokinase (B7L9G0; by sequence model)
- Escherichia coli (strain ATCC 8739 / DSM 1576 / NBRC 3972 / NCIMB 8545 / WDCM 00012 / Crooks): rhaB, Rhamnulokinase (B1IVH4; by sequence model)
- Escherichia coli (strain K12 / DH10B): rhaB, Rhamnulokinase (B1XB71; by sequence model)
- Escherichia coli (strain K12 / MC4100 / BW2952): rhaB, Rhamnulokinase (C5A072; by sequence model)
- Escherichia coli (strain SE11): rhaB, Rhamnulokinase (B6I4P6; by sequence model)
- Escherichia coli (strain SMS-3-5 / SECEC): rhaB, Rhamnulokinase (B1LMU4; by sequence model)
- Escherichia coli O127:H6 (strain E2348/69 / EPEC): rhaB, Rhamnulokinase (B7UNM5; by sequence model)
- Escherichia coli O139:H28 (strain E24377A / ETEC): rhaB, Rhamnulokinase (A7ZUB5; by sequence model)
- Escherichia coli O157:H7: rhaB, Rhamnulokinase (Q8X899; by sequence model)
- Escherichia coli O157:H7 (strain EC4115 / EHEC): rhaB, Rhamnulokinase (B5YZ41; by sequence model)
- Escherichia coli O17:K52:H18 (strain UMN026 / ExPEC): rhaB, Rhamnulokinase (B7NFK2; by sequence model)
- Escherichia coli O1:K1 / APEC: rhaB, Rhamnulokinase (A1AI81; by sequence model)
- Escherichia coli O45:K1 (strain S88 / ExPEC): rhaB, Rhamnulokinase (B7MI36; by sequence model)
- Escherichia coli O6:H1 (strain CFT073 / ATCC 700928 / UPEC): rhaB, Rhamnulokinase (Q8FBD9; by sequence model)
- Escherichia coli O6:K15:H31 (strain 536 / UPEC): rhaB, Rhamnulokinase (Q0TAF9; by sequence model)
- Escherichia coli O7:K1 (strain IAI39 / ExPEC): rhaB, Rhamnulokinase (B7NUA2; by sequence model)
- Escherichia coli O8 (strain IAI1): rhaB, Rhamnulokinase (B7M6V6; by sequence model)
- Escherichia coli O81 (strain ED1a): rhaB, Rhamnulokinase (B7MQZ4; by sequence model)
- Escherichia coli O9:H4 (strain HS): rhaB, Rhamnulokinase (A8A707; by sequence model)
- Escherichia fergusonii (strain ATCC 35469 / DSM 13698 / CCUG 18766 / IAM 14443 / JCM 21226 / LMG 7866 / NBRC 102419 / NCTC 12128 / CDC 0568-73): rhaB, Rhamnulokinase (B7LVD9; by sequence model)
- Halalkalibacterium halodurans (strain ATCC BAA-125 / DSM 18197 / FERM 7344 / JCM 9153 / C-125) (Bacillus halodurans): rhaB, Rhamnulokinase (Q9KCM0; by sequence model)
- Klebsiella pneumoniae subsp. pneumoniae (strain ATCC 700721 / MGH 78578): rhaB, Rhamnulokinase (A6TGA8; by sequence model)
- Klebsiella variicola (strain 342) (Klebsiella pneumoniae): rhaB, Rhamnulokinase (B5XZ51; by sequence model)
- Lactiplantibacillus plantarum (strain ATCC BAA-793 / NCIMB 8826 / WCFS1) (Lactobacillus plantarum): rhaB, Rhamnulokinase (Q88S49; by sequence model)
- Ligilactobacillus salivarius (strain UCC118) (Lactobacillus salivarius): rhaB, Rhamnulokinase (Q1WRE4; by sequence model)
- Listeria innocua serovar 6a (strain ATCC BAA-680 / CLIP 11262): rhaB, Rhamnulokinase (Q926R0; by sequence model)
- Listeria monocytogenes serotype 4a (strain HCC23): rhaB, Rhamnulokinase (B8DCW1; by sequence model)
- Listeria monocytogenes serotype 4b (strain CLIP80459): rhaB, Rhamnulokinase (C1L0I2; by sequence model)
- Listeria monocytogenes serotype 4b (strain F2365): rhaB, Rhamnulokinase (Q71VR3; by sequence model)
- Listeria monocytogenes serovar 1/2a (strain ATCC BAA-679 / EGD-e): rhaB, Rhamnulokinase (Q8Y3I6; by sequence model)
- Mannheimia succiniciproducens (strain KCTC 0769BP / MBEL55E): rhaB, Rhamnulokinase (Q65Q24; by sequence model)
- Oceanobacillus iheyensis (strain DSM 14371 / CIP 107618 / JCM 11309 / KCTC 3954 / HTE831): rhaB, Rhamnulokinase (Q8ESX1; by sequence model)
- Pectobacterium atrosepticum (strain SCRI 1043 / ATCC BAA-672) (Erwinia carotovora subsp. atroseptica): rhaB, Rhamnulokinase (Q6DA23; by sequence model)
- Pectobacterium carotovorum subsp. carotovorum (strain PC1): rhaB, Rhamnulokinase (C6DJR3; by sequence model)
- Salmonella agona (strain SL483): rhaB, Rhamnulokinase (B5F0M8; by sequence model)
- Salmonella choleraesuis (strain SC-B67): rhaB, Rhamnulokinase (Q57HG9; by sequence model)
- Salmonella dublin (strain CT_02021853): rhaB, Rhamnulokinase (B5FPP4; by sequence model)
- Salmonella enteritidis PT4 (strain P125109): rhaB, Rhamnulokinase (B5QWY3; by sequence model)
- Salmonella gallinarum (strain 287/91 / NCTC 13346): rhaB, Rhamnulokinase (B5RFC4; by sequence model)
- Salmonella heidelberg (strain SL476): rhaB, Rhamnulokinase (B4TBY2; by sequence model)
- Salmonella newport (strain SL254): rhaB, Rhamnulokinase (B4SZZ2; by sequence model)
- Salmonella paratyphi A (strain AKU_12601): rhaB, Rhamnulokinase (B5BJG7; by sequence model)
- Salmonella paratyphi A (strain ATCC 9150 / SARB42): rhaB, Rhamnulokinase (Q5PKG3; by sequence model)
- Salmonella paratyphi B (strain ATCC BAA-1250 / SPB7): rhaB, Rhamnulokinase (A9MZC6; by sequence model)
- Salmonella paratyphi C (strain RKS4594): rhaB, Rhamnulokinase (C0Q3L3; by sequence model)
- Salmonella schwarzengrund (strain CVM19633): rhaB, Rhamnulokinase (B4TPQ8; by sequence model)
- Salmonella typhi: rhaB, Rhamnulokinase (Q8Z2V4; by sequence model)
- Salmonella typhimurium (strain LT2 / SGSC1412 / ATCC 700720): rhaB, Rhamnulokinase (P27030; by sequence model)
- Shigella boydii serotype 4 (strain Sb227): rhaB, Rhamnulokinase (Q31U85; by sequence model)
- Shigella flexneri: rhaB, Rhamnulokinase (Q83IU3; by sequence model)
- Shigella flexneri serotype 5b (strain 8401): rhaB, Rhamnulokinase (Q0SZ94; by sequence model)
- Shigella sonnei (strain Ss046): rhaB, Rhamnulokinase (Q3YV72; by sequence model)
- Shouchella clausii (strain KSM-K16) (Alkalihalobacillus clausii): rhaAB, Bifunctional enzyme RhaA/RhaB (Q5WL39)
- Yersinia pestis: rhaB, Rhamnulokinase (Q8ZJ02; by sequence model)
- Yersinia pestis (strain Pestoides F): rhaB, Rhamnulokinase (A4TRT0; by sequence model)
- Yersinia pestis bv. Antiqua (strain Angola): rhaB, Rhamnulokinase (A9QYS1; by sequence model)
- Yersinia pestis bv. Antiqua (strain Antiqua): rhaB, Rhamnulokinase (Q1C0V9; by sequence model)
- Yersinia pestis bv. Antiqua (strain Nepal516): rhaB, Rhamnulokinase (Q1CEB3; by sequence model)
- Yersinia pseudotuberculosis serotype I (strain IP32953): rhaB, Rhamnulokinase (Q66FF3; by sequence model)

Literature: PMID:14264882, PMID:16674975, PMID:13416205
